Curated chemical-gene interactions, Comparative Toxicogenomics Database
Organism: Cavia

The compound results in increased activity of protein:
- CHRM3 (PMID 10101037)

Interactions in context:
- N-chloromethylbrucine promotes the reaction [the compound results in increased activity of CHRM3 protein] (PMID 10101037)

Compound: Acetylcholine (MeSH D000109)
